Slc9a1: innate immunity interactions
Curated in InnateDB. Organism: Mus musculus.

Mapk14 interacts with Slc9a1 (physical association). anti bait coimmunoprecipitation, pro-B cell, lymphoid cell line, PMID 11604491
Mapkapk2 interacts with Slc9a1 (physical association). anti bait coimmunoprecipitation, pro-B cell, lymphoid cell line, PMID 11604491